# L-fucose isomerase (fucI, b2802, UniProt P69922); also called 6-deoxy-L-galactose isomerase, FucIase

Organism: Escherichia coli K-12 MG1655
EC: 5.3.1.25, 5.3.1.3
Location: Cytoplasm
General function: Involved in L-fucose isomerase activity
Specific function: Converts the aldose L-fucose into the corresponding ketose L-fuculose. Is also able to convert D-arabinose into D- ribulose, but this isomerase has a higher affinity for fucose and fuculose than for arabinose and ribulose, respectively

## Reactions
L-Fucose => L-Fuculose (PMID 22102590)
 => keto-L-rhamnulose 1.0 alpha-L-Fucose => keto-L-rhamnulose (PW_R002974)
D-arabinopyranose <=> D-Ribulose (PW_R005954)
alpha-L-Fucose => keto-L-rhamnulose

## Pathways
Fructose and mannose metabolism (ec00051); Microbial metabolism in diverse environments (ec01120)

## Metabolites
alpha-L-Fucose; D-Ribulose; L-Fucose; L-Fuculose

## Gene Ontology
Component: cell part; cytoplasm; intracellular part
Function: binding; catalytic activity; cation binding; intramolecular oxidoreductase activity; intramolecular oxidoreductase activity, interconverting aldoses and ketoses; ion binding; isomerase activity; L-fucose isomerase activity; manganese ion binding; metal ion binding; transition metal ion binding
Process: alcohol metabolic process; fucose catabolic process; fucose metabolic process; hexose metabolic process; metabolic process; monosaccharide metabolic process; small molecule metabolic process

## References
PMID 9278503, PMID 13319278, PMID 8052131, PMID 16738553, PMID 2664711, PMID 9367760